Caption: Overview on agents targeting different parts of proteasome-mediated degradation pathway, including E1, E2, E3, and the proteasome itself
Paper: Interplay between proteasome inhibitors and NF-κB pathway in leukemia and lymphoma: a comprehensive review on challenges ahead of proteasome inhibitors. Mahdi Pakjoo, et al. Cell Commun Signal. 2024;22(NA). PMC10851565, F2
Pathway figure: Interplay between proteasome inhibitors and NFKB pathway in leukemia and lymphoma: a comprehensive review on challenges ahead of proteasome inhibitors
